Beta-elemene alleviates airway stenosis via the ILK/Akt pathway modulated by MIR143HG sponging miR-1275
β-elemene alleviates airway stenosis via the ILK/Akt pathway modulated by MIR143HG sponging miR-1275. Guoying Zhang, et al. Cell Mol Biol Lett. 2021;26:28. PMC8199800, F7

Schematic diagram of the proposed mechanism by which β-elemene regulates the cell cycle and apoptosis in PHAGF: Both MIR143HG and ILK may act as a ceRNA to sponge miR-1275. MIR143HG/miR-1275/ILK axis mediates the effect of β-elemene on PHAGF cell cycle and apoptosis by modulating the ILK/Akt pathway
